heterolactic fermentation (MetaCyc pathway; reactions matched in BKMS-react)

1. 2-phospho-D-glycerate = 3-phospho-D-glycerate
   enzyme: phosphoglycerate mutase (2,3-diphosphoglycerate-dependent) (EC 5.4.2.11) [Homo sapiens PGAM1, PGAM2, PGAM4, BPGM; Mus musculus Pgam1, Pgam2, Bpgm; Saccharomyces cerevisiae S288C GPM1, GPM2, GPM3; Escherichia coli K-12 gpmA; Arabidopsis thaliana gpmA1, gpmA2]; phosphoglycerate mutase (2,3-diphosphoglycerate-independent) (EC 5.4.2.12) [Escherichia coli K-12 gpmI; Arabidopsis thaliana PGM1, PGM2; Bacillus subtilis subsp. subtilis str. 168 gpmI]
   note: natural substrates
   ids: KEGG R01518; MetaCyc 3PGAREARR-RXN,RXN-15513; SABIO-RK 7641; BRENDA BR17
2. 2-phospho-D-glycerate = phosphoenolpyruvate + H2O
   enzyme: phosphopyruvate hydratase (EC 4.2.1.11) [Homo sapiens ENO4, ENO1, ENO3, ENO2; Mus musculus Eno4, Eno1, Eno3, Eno2; Saccharomyces cerevisiae S288C ENO1, ENO2, ERR1, ERR2, ERR3; Escherichia coli K-12 eno; Arabidopsis thaliana ENO1, ENO2, ENO3; Bacillus subtilis subsp. subtilis str. 168 eno]
   note: natural substrates
   ids: KEGG R00658; MetaCyc 2PGADEHYDRAT-RXN; SABIO-RK 8; BRENDA BR3384
3. alpha-D-glucose 6-phosphate = beta-D-fructofuranose 6-phosphate
   enzyme: glucose-6-phosphate isomerase (EC 5.3.1.9) [Homo sapiens GPI; Mus musculus Gpi; Saccharomyces cerevisiae S288C PGI1; Escherichia coli K-12 pgi; Arabidopsis thaliana PGI1, PGIC; Bacillus subtilis subsp. subtilis str. 168 pgi]
   note: reversible; natural substrates
   ids: KEGG R02740; MetaCyc PGLUCISOM-RXN; BRENDA BR240
4. a primary alcohol + NAD+ = an aldehyde + NADH + H+
   enzyme: alcohol dehydrogenase (EC 1.1.1.1) [Homo sapiens ADH1A, ADH1B, ADH1C, ADH6, ADH7, ADH5; Mus musculus Adh1, Adh7, Adh5; Saccharomyces cerevisiae S288C ADH1, ADH2, ADH3, ADH4, ADH5, SFA1; Escherichia coli K-12 yiaY, adhE, adhP, eutG, frmA; Arabidopsis thaliana ADH1, At1g22430, At1g22440, At1g32780, At1g64710, At4g22110, At5g24760, At5g42250, ADH2]; L-threonine 3-dehydrogenase (EC 1.1.1.103) [Mus musculus Tdh; Escherichia coli K-12 yiaY, tdh; Bacillus subtilis subsp. subtilis str. 168 tdh]; D-arabinitol 4-dehydrogenase (EC 1.1.1.11); L-iditol 2-dehydrogenase (EC 1.1.1.14) [Homo sapiens SORD; Mus musculus Sord; Bacillus subtilis subsp. subtilis str. 168 gutB]; mannitol-1-phosphate 5-dehydrogenase (EC 1.1.1.17) [Escherichia coli K-12 mtlD; Bacillus subtilis subsp. subtilis str. 168 mtlD]; carbonyl reductase (NADPH) (EC 1.1.1.184) [Homo sapiens CBR1, CBR3, DHRS4; Mus musculus Cbr1, Cbr2, Cbr3, Dhrs4]; long-chain-alcohol dehydrogenase (EC 1.1.1.192); alcohol dehydrogenase (NADP+) (EC 1.1.1.2) [Homo sapiens AKR1A1, AKR7A3; Mus musculus Akr1a1; Saccharomyces cerevisiae S288C ADH6, ADH7, YPR1; Escherichia coli K-12 ahr, dkgA, dkgB, gpr, yahK, yeaE, yqhD]; 1,3-propanediol dehydrogenase (EC 1.1.1.202); aldose reductase (EC 1.1.1.21) [Homo sapiens AKR1B1; Mus musculus Akr1b7, Akr1b8, Akr1b1; Saccharomyces cerevisiae S288C GRE3]; methanol dehydrogenase (EC 1.1.1.244); cyclohexanol dehydrogenase (EC 1.1.1.245); 3-methylbutanal reductase (EC 1.1.1.265) [Saccharomyces cerevisiae S288C GRE2]; S-(hydroxymethyl)glutathione dehydrogenase (EC 1.1.1.284) [Homo sapiens ADH5; Mus musculus Adh5; Saccharomyces cerevisiae S288C SFA1; Escherichia coli K-12 frmA; Arabidopsis thaliana ADH2]; S-(hydroxymethyl)mycothiol dehydrogenase (EC 1.1.1.306); (R,R)-butanediol dehydrogenase (EC 1.1.1.4) [Homo sapiens SORD; Saccharomyces cerevisiae S288C BDH1; Bacillus subtilis subsp. subtilis str. 168 bdhA]; D-xylose reductase (NADPH) (EC 1.1.1.431) [Saccharomyces cerevisiae S288C GRE3]; glycerol dehydrogenase (EC 1.1.1.6) [Escherichia coli K-12 gldA]; alcohol dehydrogenase [NAD(P)+] (EC 1.1.1.71) [Homo sapiens CBR1; Mus musculus Cbr1]; octanol dehydrogenase (EC 1.1.1.73); lactaldehyde reductase (EC 1.1.1.77) [Escherichia coli K-12 fucO]; methylglyoxal reductase (NADH) (EC 1.1.1.78) [Saccharomyces cerevisiae S288C ADH1]; isopropanol dehydrogenase (NADP+) (EC 1.1.1.80); (R)-specific secondary alcohol dehydrogenase (NADH) (EC 1.1.1.B4)
   note: general reaction   NADP+ (ec 1.1.1.71, see R00625); NADP+ (ec 1.1.1.71, see R00746); natural substrates
   ids: KEGG R00623,R00754,R07326; MetaCyc ALCOHOL-DEHYDROG-GENERIC-RXN,ALCOHOL-DEHYDROG-RXN,ALCOHOL-DEHYDROGENASE-NADP+-RXN_WOP; SABIO-RK 597; BRENDA BR29164,BS139564,BS405084
5. (S)-lactate + NAD+ = pyruvate + NADH + H+
   enzyme: L-lactate dehydrogenase (EC 1.1.1.27) [Homo sapiens LDHAL6A, LDHAL6B, LDHA, LDHB, LDHC; Mus musculus Ldha, Ldhb, Ldhc; Bacillus subtilis subsp. subtilis str. 168 ldh]; D-lactate dehydrogenase (EC 1.1.1.28) [Escherichia coli K-12 ldhA]; L-2-hydroxycarboxylate dehydrogenase (NAD+) (EC 1.1.1.337); malate dehydrogenase (EC 1.1.1.37) [Homo sapiens MDH1, MDH2, PHGDH; Mus musculus Mdh1, Mdh2; Saccharomyces cerevisiae S288C MDH2, MDH1, MDH3; Escherichia coli K-12 mdh; Arabidopsis thaliana MDH1, MDH2, MDH3, At1g53240, At3g15020, At3g47520, PMDH1, PMDH2; Bacillus subtilis subsp. subtilis str. 168 mdh]; L-2-hydroxycarboxylate dehydrogenase [NAD(P)+] (EC 1.1.1.375); malate dehydrogenase (oxaloacetate-decarboxylating) (EC 1.1.1.38) [Homo sapiens ME2; Mus musculus Me2; Saccharomyces cerevisiae S288C MAE1; Escherichia coli K-12 maeA; Bacillus subtilis subsp. subtilis str. 168 mleA, maeA, malS]
   note: natural substrates
   ids: KEGG R00703; MetaCyc L-LACTATE-DEHYDROGENASE-RXN; SABIO-RK 61; BRENDA BR29287
6. (R)-lactate + NAD+ = pyruvate + NADH + H+
   enzyme: L-lactate dehydrogenase (EC 1.1.1.27) [Homo sapiens LDHAL6A, LDHAL6B, LDHA, LDHB, LDHC; Mus musculus Ldha, Ldhb, Ldhc; Bacillus subtilis subsp. subtilis str. 168 ldh]; D-lactate dehydrogenase (EC 1.1.1.28) [Escherichia coli K-12 ldhA]; D-2-hydroxyacid dehydrogenase (NAD+) (EC 1.1.1.345)
   note: natural substrates
   ids: KEGG R00704; MetaCyc DLACTDEHYDROGNAD-RXN; SABIO-RK 155; BRENDA BR29291
7. acetaldehyde + CoA + NAD+ = acetyl-CoA + NADH + H+
   enzyme: acetaldehyde dehydrogenase (acetylating) (EC 1.2.1.10) [Escherichia coli K-12 mhpF, adhE, eutE]; hexadecanal dehydrogenase (acylating) (EC 1.2.1.42); butanal dehydrogenase (EC 1.2.1.57); propanal dehydrogenase (CoA-propanoylating) (EC 1.2.1.87)
   note: natural substrates
   ids: KEGG R00228; MetaCyc ACETALD-DEHYDROG-RXN; SABIO-RK 163; BRENDA BR36771
8. ATP + alpha-D-glucose = ADP + D-glucose 6-phosphate
   enzyme: glucokinase (EC 2.7.1.2) [Saccharomyces cerevisiae S288C EMI2, GLK1; Escherichia coli K-12 glk; Bacillus subtilis subsp. subtilis str. 168 glcK]; fructokinase (EC 2.7.1.4) [Escherichia coli K-12 mak; Arabidopsis thaliana At2g31390, At1g06030, At1g06020, At3g59480, At4g10260, At1g66430, At5g51830, At1g50390; Bacillus subtilis subsp. subtilis str. 168 gmuE]; allose kinase (EC 2.7.1.55) [Escherichia coli K-12 alsK]; N-acetylglucosamine kinase (EC 2.7.1.59) [Homo sapiens NAGK; Mus musculus Nagk; Saccharomyces cerevisiae S288C NGK1; Escherichia coli K-12 nagK]; N-acylmannosamine kinase (EC 2.7.1.60) [Homo sapiens GNE, NAGK; Mus musculus Gne, Nagk; Escherichia coli K-12 nanK]; glucose-6-phosphatase (EC 3.1.3.9) [Homo sapiens G6PC1, G6PC2, G6PC3; Mus musculus G6pc1, G6pc2, G6pc3]; hexokinase (EC 2.7.1.1) [Homo sapiens HKDC1, HK1, HK2, HK3, GCK; Mus musculus Hkdc1, Hk1, Hk2, Hk3, Gck; Saccharomyces cerevisiae S288C HXK1, HXK2; Arabidopsis thaliana HXK1, HXK2, HXK3, At3g20040, At1g47840, At4g37840]
   note: natural substrates
   ids: KEGG R00299; MetaCyc GLUCOKIN-RXN; SABIO-RK 6915,793,9175; BRENDA BR47759,BS452237
9. ATP + D-fructose = ADP + D-fructose 6-phosphate
   enzyme: ribokinase (EC 2.7.1.15) [Homo sapiens RBKS; Mus musculus Rbks; Saccharomyces cerevisiae S288C RBK1; Escherichia coli K-12 rbsK; Arabidopsis thaliana RBSK; Bacillus subtilis subsp. subtilis str. 168 ccrZ, rbsK]; glucokinase (EC 2.7.1.2) [Saccharomyces cerevisiae S288C EMI2, GLK1; Escherichia coli K-12 glk; Bacillus subtilis subsp. subtilis str. 168 glcK]; fructokinase (EC 2.7.1.4) [Escherichia coli K-12 mak; Arabidopsis thaliana At2g31390, At1g06030, At1g06020, At3g59480, At4g10260, At1g66430, At5g51830, At1g50390; Bacillus subtilis subsp. subtilis str. 168 gmuE]; hexokinase (EC 2.7.1.1) [Homo sapiens HKDC1, HK1, HK2, HK3, GCK; Mus musculus Hkdc1, Hk1, Hk2, Hk3, Gck; Saccharomyces cerevisiae S288C HXK1, HXK2; Arabidopsis thaliana HXK1, HXK2, HXK3, At3g20040, At1g47840, At4g37840]
   note: natural substrates
   ids: KEGG R00760,R00867,R03920; MetaCyc FRUCTOKINASE-RXN; SABIO-RK 1116,8091; BRENDA BR47777
10. ATP + 3-phospho-D-glycerate = ADP + 3-phospho-D-glyceroyl phosphate
   enzyme: phosphoglycerate kinase (GTP) (EC 2.7.2.10); phosphoglycerate kinase (EC 2.7.2.3) [Homo sapiens PGK1, PGK2; Mus musculus Pgk1, Pgk2; Saccharomyces cerevisiae S288C PGK1; Escherichia coli K-12 pgk; Arabidopsis thaliana PGK1, At1g56190, PGK3; Bacillus subtilis subsp. subtilis str. 168 pgk]
   note: natural substrates
   ids: KEGG R01512; MetaCyc PHOSGLYPHOS-RXN; SABIO-RK 6,7644; BRENDA BR47826,BS422744
11. ATP + pyruvate = ADP + phosphoenolpyruvate
   enzyme: pyruvate kinase (EC 2.7.1.40) [Homo sapiens PKM, PKLR; Mus musculus Pkm, Pklr; Saccharomyces cerevisiae S288C CDC19, PYK2; Escherichia coli K-12 pykF, pykA; Arabidopsis thaliana At4g26390, PKP1, PKP2, PKP3, PKP4; Bacillus subtilis subsp. subtilis str. 168 pyk]
   note: natural substrates
   ids: KEGG R00200; MetaCyc PEPDEPHOS-RXN; SABIO-RK 9; BRENDA BR47778
12. acetyl-CoA + phosphate = CoA + acetyl phosphate
   enzyme: phosphate butyryltransferase (EC 2.3.1.19) [Bacillus subtilis subsp. subtilis str. 168 yqiS]; phosphate propanoyltransferase (EC 2.3.1.222); phosphate acetyltransferase (EC 2.3.1.8) [Escherichia coli K-12 eutD, pta; Bacillus subtilis subsp. subtilis str. 168 pta]
   note: natural substrates
   ids: KEGG R00230; MetaCyc PHOSACETYLTRANS-RXN; SABIO-RK 72; BRENDA BR44082
13. D-glucose 6-phosphate + NADP+ = 6-phospho-D-glucono-1,5-lactone + NADPH + H+
   enzyme: glucose-6-phosphate dehydrogenase [NAD(P)+] (EC 1.1.1.363) [Homo sapiens H6PD; Mus musculus H6pd]; glucose 1-dehydrogenase [NAD(P)+] (EC 1.1.1.47) [Homo sapiens H6PD; Mus musculus H6pd; Escherichia coli K-12 ygfF; Bacillus subtilis subsp. subtilis str. 168 ycdF, gdh]; glucose-6-phosphate dehydrogenase (NADP+) (EC 1.1.1.49) [Homo sapiens G6PD; Mus musculus G6pdx, G6pd2; Saccharomyces cerevisiae S288C ZWF1; Escherichia coli K-12 zwf; Arabidopsis thaliana G6PD1, G6PD2, G6PD3, G6PD5, G6PD6; Bacillus subtilis subsp. subtilis str. 168 zwf]
   note: natural substrates
   ids: KEGG R00835; MetaCyc GLU6PDEHYDROG-RXN,RXN-14819; SABIO-RK 1176,6509; BRENDA BR29312
14. 6-phospho-D-glucono-1,5-lactone + H2O = 6-phospho-D-gluconate
   enzyme: 6-phosphogluconolactonase (EC 3.1.1.31) [Homo sapiens PGLS, H6PD; Mus musculus Pgls, H6pd; Saccharomyces cerevisiae S288C SOL3, SOL4; Escherichia coli K-12 pgl; Arabidopsis thaliana PGL1, PGL2, PGL3, PGL4, PGL5; Bacillus subtilis subsp. subtilis str. 168 pgl]
   note: natural substrates
   ids: KEGG R02035; MetaCyc 6PGLUCONOLACT-RXN; SABIO-RK 109; BRENDA BR10654
15. 6-phospho-D-gluconate + NADP+ = D-ribulose 5-phosphate + CO2 + NADPH + H+
   enzyme: phosphogluconate dehydrogenase [NAD(P)+-dependent, decarboxylating] (EC 1.1.1.351); phosphogluconate dehydrogenase (NADP+-dependent, decarboxylating) (EC 1.1.1.44) [Homo sapiens PGD; Mus musculus Pgd; Saccharomyces cerevisiae S288C GND1, GND2; Escherichia coli K-12 gnd; Arabidopsis thaliana PGD1, PGD2, PGD3; Bacillus subtilis subsp. subtilis str. 168 gndA]
   note: NAD+ (see R10221); natural substrates
   ids: KEGG R01528; MetaCyc 6PGLUCONDEHYDROG-RXN,RXN-9952; SABIO-RK 108; BRENDA BR29307
16. 6-phospho-D-gluconate + NAD+ = D-ribulose 5-phosphate + CO2 + NADH + H+
   enzyme: phosphogluconate dehydrogenase (NAD+-dependent, decarboxylating) (EC 1.1.1.343) [Bacillus subtilis subsp. subtilis str. 168 gntZ]; phosphogluconate dehydrogenase [NAD(P)+-dependent, decarboxylating] (EC 1.1.1.351); phosphogluconate dehydrogenase (NADP+-dependent, decarboxylating) (EC 1.1.1.44) [Homo sapiens PGD; Mus musculus Pgd; Saccharomyces cerevisiae S288C GND1, GND2; Escherichia coli K-12 gnd; Arabidopsis thaliana PGD1, PGD2, PGD3; Bacillus subtilis subsp. subtilis str. 168 gndA]
   note: natural substrates
   ids: MetaCyc 6PGLUCONDEHYDROG-RXN_WOP,RXN-3341; SABIO-RK 9789; BRENDA BR50378
17. D-ribulose 5-phosphate = D-xylulose 5-phosphate
   enzyme: ribulose-phosphate 3-epimerase (EC 5.1.3.1) [Homo sapiens RPEL1, RPE; Mus musculus Rpe; Saccharomyces cerevisiae S288C RPE1; Escherichia coli K-12 rpe; Arabidopsis thaliana RPE; Bacillus subtilis subsp. subtilis str. 168 rpe]; D-erythrulose 4-phosphate isomerase (EC 5.3.1.34)
   note: natural substrates
   ids: KEGG R01529; MetaCyc RIBULP3EPIM-RXN; SABIO-RK 62; BRENDA BR184
18. D-Xylulose 5-phosphate + phosphate = acetyl phosphate + D-glyceraldehyde 3-phosphate + H2O
   enzyme: fructose-6-phosphate phosphoketolase (EC 4.1.2.22); phosphoketolase (EC 4.1.2.9)
   note: natural substrates
   ids: KEGG R01621; MetaCyc PHOSPHOKETOLASE-RXN; SABIO-RK 112; BRENDA BR6437
19. D-glyceraldehyde 3-phosphate + phosphate + NAD+ = 3-phospho-D-glyceroyl phosphate + NADH + H+
   enzyme: glyceraldehyde-3-phosphate dehydrogenase (phosphorylating) (EC 1.2.1.12) [Homo sapiens GAPDHS, GAPDH; Mus musculus Gapdhs, Gapdh; Saccharomyces cerevisiae S288C TDH1, TDH2, TDH3; Escherichia coli K-12 gapA; Arabidopsis thaliana GAPC1, GAPC2, GAPCP1, GAPCP2; Bacillus subtilis subsp. subtilis str. 168 gapA]; glyceraldehyde-3-phosphate dehydrogenase (NADP+) (phosphorylating) (EC 1.2.1.13) [Arabidopsis thaliana GAPA1, GAPA2, GAPB]; glyceraldehyde-3-phosphate dehydrogenase (NAD(P)+) (phosphorylating) (EC 1.2.1.59) [Bacillus subtilis subsp. subtilis str. 168 gapB]; glyceraldehyde-3-phosphate dehydrogenase (NADP+) (EC 1.2.1.9) [Arabidopsis thaliana ALDH11A3]
   note: NADP+ (ec 1.2.1.59, see R01063); natural substrates
   ids: KEGG R01061; MetaCyc GAPDHSYNEC-RXN_WOP,GAPOXNPHOSPHN-RXN; SABIO-RK 5,7844; BRENDA BR1125_WOP,BS424785
Gene names in square brackets are Swiss-Prot proteins with that EC number.